MNXR162700: Sphingomyelin Synthase, Formation of Sm (D18:1/16:0)

Reaction: Ceramide (homo sapiens) + phosphatidylcholine(1+) = Diacylglycerol (homo sapiens) + Sm (D18:1/16:0), Sphingomyelin
Not balanced or not checked.
Compounds:
- Ceramide (homo sapiens) (MNXM1103817; biggM:crm_hs), C19H36NO3*, charge 0, SMILES [*]C(=O)N[C@@H](CO)[C@H](O)/C=C/CCCCCCCCCCCCC
- phosphatidylcholine(1+) (MNXM726687; chebi:49183), C10H19NO8P*2, charge 1, SMILES [*]C(=O)OCC(COP(=O)(O)OCC[N+](C)(C)C)OC([*])=O
- Diacylglycerol (homo sapiens) (MNXM738565; biggM:dag_hs), C47H68O5, charge 0, SMILES CCC=CC/C=C\C/C=C\C/C=C\C/C=C\CC=CCCC(=O)OC[C@H](CO)OC(=O)CC/C=C\C/C=C\C/C=C\C/C=C\C/C=C\C/C=C\CC
- Sm (D18:1/16:0), Sphingomyelin (MNXM744890; biggM:sphmyln18116_hs), C39H80N2O6P, charge 1, SMILES CCCCCCCCCCCCC/C=C/C(O)C(COP(=O)(O)OCC[N+](C)(C)C)NC(=O)CCCCCCCCCCCCCCC

The same reaction in each source database:
- BiGG SMS4 (Sphingomyelin Synthase, Formation of Sm (D18:1/16:0)): Diacylglycerol (homo sapiens) + Sm (D18:1/16:0), Sphingomyelin = Ceramide (homo sapiens) + Phosphatidylcholine (homo sapiens)
